Possible Cause for the Differential Expression of a Subset of miRNAs in Mesenchymal Stem Cells Derived from Myometrium and Leiomyoma
A Possible Cause for the Differential Expression of a Subset of miRNAs in Mesenchymal Stem Cells Derived from Myometrium and Leiomyoma. Mariangela Di Vincenzo, et al. Genes (Basel). 2022 Jul;13(7):1106. PMC9319258, F5

Protein−protein interaction (PPI) network. PPI network has been generated by STRING (Search Tool for the Retrieval of Interacting Genes/Proteins) based on the targeted proteins involved in (A) the adherens junction; (B) the ECM-receptor interaction pathway; (C) the TGFβ; and (D) the cell cycle pathway. Nodes are proteins. The thickness of the line is proportional to the strength of the interaction between 2 proteins.

Text mining of the figure suggests these Homo sapiens genes: CSNK2A1, SMURF2, CREBBP, LTBP1, RHOA, SP1, MYC, MAP3K7, NODAL, E2F4, WASF2, RBL1, TNC, VTN, PRKDC, ITGA10, FN1, COL11A1, MDM2, ITGB5, CCNB1, CDC23, COL4A5, COL1A2, HSPG2, CDC25A, SPP1, COL4A1, COL3A1, CDKN1A, YWHAG, COL6A5, YWHAQ, CD44, SDC4
